Proposed model for PIM biosynthesis and regulation
Molecular Basis of Phosphatidyl-myo-inositol Mannoside Biosynthesis and Regulation in Mycobacteria. Marcelo E. Guerin, et al. J Biol Chem. 2010 Oct 29;285(44):33577-33583. PMC2962455, F1

Proposed model for PIM biosynthesis and regulation. A, chemical structure of PIM. One Manp residue (in beige) is attached to position 2 of myo-inositol (in red), whereas the total number of Manp residues attached to position 6 may range from zero to five. In PIM2, the myo-inositol ring is glycosylated with a Manp unit at each of positions 2 and 6 (beige). In PIM4, a dimannosyl unit, t-α-Manp(1→6)-α-Manp(1→6) (yellow), further extends the Manp linked to position 6 of the myo-inositol ring of PIM2. PIM6 results from the elongation of PIM4 by the dimannosyl unit t-α-Manp(1→2)-α-Manp(1→2) (orange). AcylT, acyltransferase; n.d., not determined. B, topology model for the biosynthesis of PIMs, LM, and LAM in mycobacteria. See text for details. The precise identity of the PIM intermediate(s) translocated from the cytosolic to the periplasmic side of the plasma membrane, whether (Ac1/2)PIM2, (Ac1/2)PIM3, or (Ac1/2)PIM4, remains to be determined. The biosynthesis of PIMs takes place on both sides of the inner membrane. Synthesis is initiated on the cytoplasmic side, where Manp is transferred from GDP-Manp to PI, followed by one to three additional Manp residues. On the periplasmic side, the mannolipid is extended by additional Manp residues up to PIM6. The enzymes involved belong to the GT-C fold family of GTs, which are predicted to have between 8 and 13 transmembrane α-helices with the active site located on an extracytoplasmic loop. Subsequent mannosylation and arabinosylation steps in LM and LAM biosynthesis (light blue, Manp residues; dark blue, Araf residues; white, Manp-capping residues) are thought to all take place on the periplasmic side of the plasma membrane, requiring polyprenyl-phosphate-sugar donors. As an important part of the literature on the biosynthesis of PIM, LM, and LAM refers to the M. tuberculosis H37Rv genes, the Rv numbers of the proteins required for the different catalytic steps of the pathway are indicated. The M. tuberculosis CDC1551 nomenclature was used in the case of pimC (MT1800), as this gene lacks an ortholog in H37Rv.
